Organism: Homo sapiens
Category: Drug Action

## Compounds and other labels in the diagram
Methylparaben

Pathway: Methylparaben Drug Metabolism Action Pathway (SMP0145133)